thyroid hormone synthesis enabled by klc2 (D. rerio)
Organism: Danio rerio
Type: Gene Ontology causal activity model

Activities:
1. activity of klc2 [PMID 33912899]
   is causally upstream of or within thyroid hormone generation [PMID 33912899]

Gene products: klc2